ptgs2a (ZFIN:ZDB-GENE-020530-2)
GO-CAM causal activity model. Organism: Danio rerio.

Annotated activities:
- ptgs2a acts causally upstream of or within embryonic liver development [mutant phenotype: PMID 24530296]
- ptgs2a acts causally upstream of or within response to xenobiotic stimulus [direct assay: PMID 17112475]
- ptgs2a acts causally upstream of or within response to steroid hormone [expression pattern: PMID 28265462]
- ptgs2a acts causally upstream of or within exocrine pancreas development [mutant phenotype: PMID 24530296]
- ptgs2a has peroxidase activity [direct assay: PMID 17112475]